# mitochondrial calcium uptake 1
Class: ion channel
Family: Mitochondrial calcium uniporter (MCU) complex
Genes: human MICU1; mouse Micu1; rat Micu1

Ligands:
1. MCU-i11 (inhibitor, inhibition; human; PMID 32075766)
2. MCU-i4 (inhibitor, inhibition; human; PMID 32075766)